One subsystem of OptFlux repository model iVW583, a genome-scale metabolic model of an organism that the file does not name: 38 reactions and 26 genes.

1. thymidine phosphorylase, EC 2.4.2.4
   DU + PI <-> DR1P + URA  (cytoplasm)
   Genes: Contig1355.orf2

2. thymidine phosphorylase, EC 2.4.2.4
   DR1P + THY <-> DT + PI  (cytoplasm)
   Genes: Contig1355.orf2

3. uracil phosphoribosyltransferase, EC 2.4.2.9
   PRPP + URA -> PPI + UMP  (cytoplasm)
   Genes: Contig1659.orf6

4. cytidylate kinase, EC 2.7.4.14
   ATP + UMP <-> ADP + UDP  (cytoplasm)
   Genes: Contig1390.orf2

5. uracil phosphoribosyltransferase, EC 2.4.2.9
   PRPP + URA -> PPI + UMP  (cytoplasm)
   Genes: Contig2064.orf13

6. cytosine deaminase, EC 3.5.4.1
   CYTS <-> NH3 + URA  (cytoplasm)
   Genes: Contig1965.orf12

7. pseudouridylate synthase, EC 4.2.1.70
   R5P + URA <-> PURI5P  (cytoplasm)
   Genes: Contig1530.orf2

8. pseudouridylate synthase, EC 4.2.1.70
   R5P + URA <-> PURI5P  (cytoplasm)
   Genes: Contig1559.orf3

9. pseudouridylate synthase, EC 4.2.1.70
   R5P + URA <-> PURI5P  (cytoplasm)
   Genes: Contig2031.orf13

10. cytidylate kinase, EC 2.7.4.14
   ATP + CMP <-> ADP + CDP  (cytoplasm)
   Genes: Contig1390.orf2

11. ribonucleoside-diphosphate reductase, EC 1.17.4.1
   CDP + RTHIO -> DCDP + OTHIO  (cytoplasm)
   Genes: Contig869.orf1

12. cytidylate kinase, EC 2.7.4.14
   ATP + DCMP <-> ADP + DCDP  (cytoplasm)
   Genes: Contig1390.orf2

13. nucleoside-diphosphate kinase, EC 2.7.4.6
   ATP + DCDP <-> ADP + DCTP  (cytoplasm)
   Genes: Contig797.orf2

14. dCTP deaminase, EC 3.5.4.13
   DCTP -> DUTP + NH3  (cytoplasm)
   Genes: Contig1679.orf3

15. nucleoside-diphosphate kinase, EC 2.7.4.6
   ATP + DUDP <-> ADP + DUTP  (cytoplasm)
   Genes: Contig797.orf2

16. dUTP diphosphatase, EC 3.6.1.23
   DUTP <-> DUMP + PPI  (cytoplasm)
   Genes: Contig197.orf1

17. thymidylate synthase, EC 2.1.1.148
   DUMP + FADH2 + METTHF <-> DTMP + FAD + THF  (cytoplasm)
   Genes: Contig705.orf1

18. 5'-nucleotidase, EC 3.1.3.5
   DTMP -> DT + PI  (cytoplasm)
   Genes: Contig503.orf1

19. dTMP kinase, EC 2.7.4.9
   ATP + DTMP <-> ADP + DTDP  (cytoplasm)
   Genes: G_0012

20. nucleoside-diphosphate kinase, EC 2.7.4.6
   ATP + DTDP <-> ADP + DTTP  (cytoplasm)
   Genes: Contig797.orf2

21. thioredoxin-disulfide reductase, EC 1.8.1.9
   NADPH + OTHIO -> NADP + RTHIO  (cytoplasm)
   Genes: Contig1336.orf1

22. ribonucleoside-diphosphate reductase, EC 1.17.4.1
   RTHIO + UDP -> DUDP + OTHIO  (cytoplasm)
   Genes: Contig869.orf1

23. thioredoxin-disulfide reductase, EC 1.8.1.9
   NADPH + OTHIO -> NAD + RTHIO  (cytoplasm)
   Genes: Contig1906.orf7

24. nucleoside-diphosphate kinase, EC 2.7.4.6
   ATP + CDP <-> ADP + CTP  (cytoplasm)
   Genes: Contig797.orf2

25. nucleoside-diphosphate kinase, EC 2.7.4.6
   ATP + UDP <-> ADP + UTP  (cytoplasm)
   Genes: Contig797.orf2

26. CTP synthase, EC 6.3.4.2
   ATP + NH3 + UTP -> ADP + CTP + PI  (cytoplasm)
   Genes: Contig2031.orf5

27. CTP synthase, EC 6.3.4.2
   ATP + GLN + UTP -> ADP + CTP + GLU + PI  (cytoplasm)
   Genes: Contig2031.orf5

28. dihydropyrimidinase, EC 3.5.2.2
   DIHYDROURACIL <-> UREIDOPROPIONATE  (cytoplasm)
   Genes: Contig1377.orf3

29. dihydropyrimidinase, EC 3.5.2.2
   DIHYDROTHYMINE <-> UREIDOISOBUTYRATE  (cytoplasm)
   Genes: Contig1377.orf3

30. carbamoyl-phosphate synthase, EC 6.3.5.5
   2 ATP + CO2 + GLN -> 2 ADP + CAP + GLU + PI  (cytoplasm)
   Genes: Contig1055.orf2

31. aspartate carbamoyltransferase, EC 2.1.3.2
   ASP + CAP -> CAASP + PI  (cytoplasm)
   Genes: Contig948.orf1

32. dihydroorotase, EC 3.5.2.3
   CAASP <-> DOROA  (cytoplasm)
   Genes: Contig948.orf2

33. dihydroorotate oxidase, EC 1.3.3.1
   DOROA + MK <-> MKH2 + OROA  (cytoplasm)
   Genes: Contig1538.orf4

34. orotate phosphoribosyltransferase, EC 2.4.2.10
   OROA + PRPP <-> OMP + PPI  (cytoplasm)
   Genes: G_0010

35. orotidine-5'-phosphate decarboxylase, EC 4.1.1.23
   OMP -> CO2 + UMP  (cytoplasm)
   Genes: G_0011

36. dihydroorotate oxidase, EC 1.3.3.1
   DOROA + O2 -> H2O2 + OROA  (cytoplasm)
   Genes: Contig1538.orf4

37. dihydroorotase, EC 3.5.2.3
   CAASP <-> DOROA  (cytoplasm)
   Genes: Contig1909.orf1

38. dihydroorotase, EC 3.5.2.3
   CAASP <-> DOROA  (cytoplasm)
   Genes: Contig1377.orf3

Subsystem: Pyrimidine metabolism